Data on one enzyme class from the literature (BRENDA) (part 1 of 2)
Reaction: 3 S-adenosyl-L-methionine + = 3 S-adenosyl-L-homocysteine +

Natural substrates and products:
- Asf1 stimulates the enzyme occupancy of the coding region of a highly transcribed gene by a mechanism that depends on Asf1 binding to histone H3/H4. This function of Asf1 promotes the switch from di- to trimethylation of histone H3 lysine 36 at that gene; Saccharomyces cerevisiae, Saccharomyces cerevisiae BY4741 [Lin 2010]
- SDG724 prefers oligonucleosomes rather than core histones as a substrate; Oryza sativa Indica Group [Sun 2012]
- no activity with [histone H3]-L-lysine9 and [histone H3]-L-lysine4; Mus musculus [Zhang 2013]
- no activity with unmethylated/methylated [histone H3]-L-lysine27 and [histone H3]-L-lysine20 as well as trimethylated [histone H3]-L-lysine4 and [histone H3]-L-lysine36 peptides; Homo sapiens [Eram 2014]
- the enzyme also efficiently trimethylates [histone H3]-L-lysine4; Homo sapiens [Eram 2014]
- 3 S-adenosyl-L-methionine + [histone H3]-L-lysine36 -> 3 S-adenosyl-L-homocysteine + [histone H3]-N6,N6,N6-trimethyl-L-lysine36 (overall reaction); Drosophila melanogaster, Homo sapiens [Larschan 2007, Ho 2016]
- 3 S-adenosyl-L-methionine + a [histone H3]-L-lysine36 -> 3 S-adenosyl-L-homocysteine + a [histone H3]-N6,N6,N6-trimethyl-L-lysine36 (overall reaction); Homo sapiens, Mus musculus, Drosophila melanogaster, Saccharomyces cerevisiae, Saccharomyces cerevisiae BY4741, Caenorhabditis elegans, Arabidopsis thaliana, Oryza sativa, Human papillomavirus type 16, human papillomavirus 31 [Li 2013, Pfister 2014, Zhang 2013, Bell 2007, Du 2008, Pu 2015, Eram 2014, Hacker 2016, Li 2017, Xu 2008, Lin 2010, Nimura 2009, Huang 2019, Zhu 2017, Jin 2015, Lee 2014b, Gautam 2018, Hu 2010]
- 3 S-adenosyl-L-methionine + a [histone H3]-L-lysine36 -> 3 S-adenosyl-L-homocysteine + a [histone H3]-N6,N6,N6-trimethyl-L-lysine36 (overall reaction. Trimethylation of [histone H3]-L-lysine36 by the enzyme is directed through its association with the phosphorylated repeats of the RNA polymerase C-terminal domain); Saccharomyces cerevisiae [Fuchs 2012]
- S-adenosyl-L-methionine + [histone H3]-L-lysine36 -> S-adenosyl-L-homocysteine + [histone H3]-N6-methyl-L-lysine36; Homo sapiens, Drosophila melanogaster [Eram 2014, Larschan 2007]
- S-adenosyl-L-methionine + [histone H3]-N6,N6-dimethyl-L-lysine36 -> S-adenosyl-L-homocysteine + [histone H3]-N6,N6,N6-trimethyl-L-lysine36; Drosophila melanogaster [Larschan 2007]
- S-adenosyl-L-methionine + [histone H3]-N6,N6-dimethyl-L-lysine36 -> S-adenosyl-L-homocysteine + [histone H3]-N6,N6,N6-trimethyl-L-lysine36 (highest activity); Homo sapiens [Eram 2014]
- S-adenosyl-L-methionine + [histone H3]-N6-methyl-L-lysine36 -> S-adenosyl-L-homocysteine + [histone H3]-N6,N6-dimethyl-L-lysine36; Homo sapiens, Drosophila melanogaster [Eram 2014, Larschan 2007]
- S-adenosyl-L-methionine + a [histone H3]-L-lysine36 -> S-adenosyl-L-homocysteine + a [histone H3]-N6-methyl-L-lysine36; Homo sapiens, Mus musculus, Drosophila melanogaster, Saccharomyces cerevisiae, Saccharomyces cerevisiae BY4741, Caenorhabditis elegans, Arabidopsis thaliana [Li 2013, Pfister 2014, Zhang 2013, Bell 2007, Du 2008, Pu 2015, Fuchs 2012, Hacker 2016, Li 2017, Xu 2008, Lin 2010, Nimura 2009, Huang 2019, Zhu 2017, Lee 2014b, Hu 2010]
- S-adenosyl-L-methionine + a [histone H3]-N6,N6-dimethyl-L-lysine36 -> S-adenosyl-L-homocysteine + a [histone H3]-N6,N6,N6-trimethyl-L-lysine36; Homo sapiens, Mus musculus, Drosophila melanogaster, Saccharomyces cerevisiae, Saccharomyces cerevisiae BY4741, Caenorhabditis elegans, Arabidopsis thaliana [Li 2013, Pfister 2014, Zhang 2013, Bell 2007, Du 2008, Pu 2015, Fuchs 2012, Hacker 2016, Li 2017, Xu 2008, Lin 2010, Nimura 2009, Huang 2019, Zhu 2017, Lee 2014b, Hu 2010]
- S-adenosyl-L-methionine + a [histone H3]-N6-methyl-L-lysine36 -> S-adenosyl-L-homocysteine + a [histone H3]-N6,N6-dimethyl-L-lysine36; Homo sapiens, Mus musculus, Drosophila melanogaster, Saccharomyces cerevisiae, Saccharomyces cerevisiae BY4741, Caenorhabditis elegans, Arabidopsis thaliana [Li 2013, Pfister 2014, Zhang 2013, Bell 2007, Du 2008, Pu 2015, Fuchs 2012, Hacker 2016, Li 2017, Xu 2008, Lin 2010, Nimura 2009, Huang 2019, Zhu 2017, Lee 2014b, Hu 2010]
- S-adenosyl-L-methionine + histone H3(K36) -> ? (SDG724 mediates histone H3(K36)me2/3 deposition at MADS50 and RFT1); Oryza sativa Indica Group [Sun 2012]

Substrates and products:
- SETD2 downregulates human ortholog of murine double min 2 protein expression by targeting its P2 promoter and then enhances p53 protein stability, enhances the transcriptional activity of p53, and regulates expression of select p53 target genes; Homo sapiens [Xie 2008]
- enzyme mono- and dimethylates H3K36 and is inactive with H3K4 as substrate. Nucleosome containing histone H3 mutant K36A is not a substrate. Isoform SETD2 is able to trimethylate H3K36 in vitro; Homo sapiens [Eram 2015]
- the enzyme associates with the phosphorylated C-terminal domain of RNA polymerase II; Saccharomyces cerevisiae, Saccharomyces cerevisiae BY4741 [Du 2008]
- 2 S-adenosyl-L-methionine + [histone H4]-L-lysine44 -> 2 S-adenosyl-L-homocysteine + [histone H4]-N6,N6-dimethyl-L-lysine44 (histone H4 lysine-44 is the primary target of NSD2 in the case of octamer substrates, irrespective of the histones being native or recombinant); Homo sapiens [Li 2009]
- S-adenosyl-L-methionine + chicken nucleosome -> S-adenosyl-L-homocysteine + chicken nucleosome N6-methyl-L-lysine; Homo sapiens [Eram 2015]
- S-adenosyl-L-methionine + histone H3(K36) -> ?; Homo sapiens [Xie 2008, Tanaka 2011]
- S-adenosyl-L-methionine + histone H3(K36) -> ? (NSD2 shows specific targeting of histone H3 lysine-36, DNA acts as an allosteric effector of NSD2 such that H3K36 becomes the preferred target); Homo sapiens [Li 2009]
- S-adenosyl-L-methionine + histone H3(K36) -> ? (histone H3(K36) di- and trimethylation); Arabidopsis thaliana [Grini 2009]
- S-adenosyl-L-methionine + histone H3(K36) -> ? (the enzyme has histone methyltransferase activity specifically towards mono-, di- and trimethylation of histone H3(K36) residues both in vitro and in vivo); Danio rerio [Kim 2011]
- S-adenosyl-L-methionine + histone H3(K36) -> S-adenosyl-L-homocysteine + histone H3(K36) N6-methyl-L-lysine; Homo sapiens [Eram 2015]
- S-adenosyl-L-methionine + histone H3(K36) -> S-adenosyl-L-homocysteine + histone H3(K36) N6-methyl-L-lysine (product: di- and trimethylation of resdídue K36); Arabidopsis thaliana [Wang 2014]
- S-adenosyl-L-methionine + histone H3(K36) -> S-adenosyl-L-homocysteine + histone H3(K36) N6-methyl-L-lysine (product: transfer of three methyl groups); Mus musculus [Lee 2014a]
- S-adenosyl-L-methionine + histone H3(peptide 21-44) -> S-adenosyl-L-homocysteine + histone H3(peptide21-44) N6-methyl-L-lysine; Homo sapiens [Eram 2015]
- S-adenosyl-L-methionine + recombinant nucleosome -> S-adenosyl-L-homocysteine + recombinant nucleosome N6-methyl-L-lysine; Homo sapiens [Eram 2015]

Activators (+):
- dithiothreitol (maximal enzyme activity at 10 mM); Homo sapiens [Eram 2014]
- DMSO (maximal activity at 0.16% (v/v)); Homo sapiens [Eram 2014]
- histone H4 (in the presence of histone H4, there is a 5-7fold increase in enzyme activity on histone H3); Saccharomyces cerevisiae [Du 2008]
- TCEP (maximal enzyme activity at 0.6 mM); Homo sapiens [Eram 2014]
- Triton X-100 (maximal activity at 0.004% (v/v)); Homo sapiens [Eram 2014]

Inhibitors (-):
- NaCl (enzyme activity is abolished at NaCl concentrations above 125 mM); Homo sapiens [Eram 2014]

KM:
- 0.0005 mM for histone H3(peptide 21-44) (pH 9.0, 23°C); Homo sapiens [Eram 2015]
- 0.0015 mM for [histone H3]-L-lysine36 (at pH 8.5 and 23°C); Homo sapiens [Eram 2014]
- 0.0024 mM for [histone H3]-N6-methyl-L-lysine36 (at pH 8.5 and 23°C); Homo sapiens [Eram 2014]
- 0.0025 mM for [histone H3]-N6,N6-dimethyl-L-lysine36 (at pH 8.5 and 23°C); Homo sapiens [Eram 2014]
- 0.0033 mM for S-adenosyl-L-methionine (cosubstrate recombinant nucleosome, pH 9.0, 23°C); Homo sapiens [Eram 2015]
- 0.004 mM for S-adenosyl-L-methionine (cosubstrate chicken nucleosome, pH 9.0, 23°C); Homo sapiens [Eram 2015]
- 0.0055 mM for S-adenosyl-L-methionine (cosubstrate histone H3(peptide 21-44), pH 9.0, 23°C); Homo sapiens [Eram 2015]
- 0.0081 mM for recombinant nucleosome (pH 9.0, 23°C); Homo sapiens [Eram 2015]
- 0.0089 mM for chicken nucleosome (pH 9.0, 23°C); Homo sapiens [Eram 2015]
- 0.062 mM for S-adenosyl-L-methionine (with [histone H3]-N6,N6-dimethyl-L-lysine36 as cosubstrate, at pH 8.5 and 23°C); Homo sapiens [Eram 2014]
- 0.087 mM for S-adenosyl-L-methionine (with [histone H3]-L-lysine36 as cosubstrate, at pH 8.5 and 23°C); Homo sapiens [Eram 2014]
- 0.13 mM for S-adenosyl-L-methionine (with [histone H3]-N6-methyl-L-lysine36 as cosubstrate, at pH 8.5 and 23°C); Homo sapiens [Eram 2014]

kcat:
- 0.0013 s-1 for recombinant nucleosome (pH 9.0, 23°C); Homo sapiens [Eram 2015]
- 0.0031 s-1 for histone H3(peptide 21-44) (pH 9.0, 23°C); Homo sapiens [Eram 2015]
- 0.0061 s-1 for chicken nucleosome (pH 9.0, 23°C); Homo sapiens [Eram 2015]
- 1.389 s-1 for [histone H3]-N6-methyl-L-lysine36 (at pH 8.5 and 23°C); Homo sapiens [Eram 2014]
- 2.083 s-1 for [histone H3]-L-lysine36 (at pH 8.5 and 23°C); Homo sapiens [Eram 2014]
- 5.278 s-1 for [histone H3]-N6,N6-dimethyl-L-lysine36 (at pH 8.5 and 23°C); Homo sapiens [Eram 2014]

kcat/KM:
- 1388 mM-1 s-1 for [histone H3]-L-lysine36 (at pH 8.5 and 23°C); Homo sapiens [Eram 2014]
- 2111 mM-1 s-1 for [histone H3]-N6,N6-dimethyl-L-lysine36 (at pH 8.5 and 23°C); Homo sapiens [Eram 2014]
- 577.8 mM-1 s-1 for [histone H3]-N6-methyl-L-lysine36 (at pH 8.5 and 23°C); Homo sapiens [Eram 2014]

Function:
- malfunction (ASH1 knockdown causes reduced expression of Hox genes. Knockdown of ASH1 in K-562 cells in vitro causes increased expression of epsilon-globin gene and reduced expression of myelomonocytic markers GPIIb and GPIIIa, whereas knockdown of ASH1 in haematopoietic stem cells in vivo results in decreased number of macrophages and granulocytes); Homo sapiens [Tanaka 2011]
- malfunction (ashh2 mutants are defective in ovule and embryo sac development, mutation in ASHH2 leads to substantial changes in inflorescence gene expression); Arabidopsis thaliana [Grini 2009]
- malfunction (cells lacking the enzyme display microsatellite instability and an elevated spontaneous mutation frequency, characteristic of DNA mismatch repair-deficient cells. Enzyme-deficient cells fail to recruit MutSalpha to chromatin); Homo sapiens [Li 2013]
- malfunction (enzyme knockdown affects processing of late viral RNAs); Human papillomavirus type 16, human papillomavirus 31 [Gautam 2018]
- malfunction (enzyme knockdown in human endothelial cells impairs migration and tubule formation activities); Homo sapiens [Hu 2010]
- malfunction (enzyme knockdown leads to defective repair of DNA double-strand breaks via the homologous recombination pathway); Homo sapiens [Li 2017]
- malfunction (enzyme knockdown significantly reduces survival after treatment with mitomycin C, camptothecin, or ionizing radiation in U2OS cells and HeLa cells); Homo sapiens [Pfister 2014]
- malfunction (enzyme loss is associated with alterations in mRNA splicing in human clear cell renal cell carcinoma); Homo sapiens [Ho 2016]
- malfunction (enzyme mutants display pleiotropic defects, including typical brassinosteroid-deficient morphologies and late flowering associated with the down-regulation of the brassinosteroid pathway and flowering regulatory genes); Oryza sativa [Jin 2015]
- malfunction (enzyme mutations are associated with Wolf-Hirschhorn syndrome, which is characterized by skeletal abnormalities. Enzyme-deficient embryos exhibit defects in ossification in the occipital bone and sternum. Enzyme knockdown in pre-osteoblast cells perturbs histone modification patterns in bone-related genes and leads to defects in bone differentiation); Mus musculus [Lee 2014b]
- malfunction (enzyme silencing impairs the interaction between N6-methyladenosine methyltransferase complex proteins and their target mRNAs); Homo sapiens [Huang 2019]
- malfunction (enzyme-deficient mice show growth retardation and various Wolf-Hirschhorn syndrome-like midline defects, including congenital cardiovascular anomalies); Mus musculus [Nimura 2009]
- malfunction (homozygous disruption of the enzyme gene impairs [histone H3]-L-lysine36 trimethylation but not mono- or dimethylation, and results in embryonic lethality at E10.5-E11.5. Severe vascular defects are observed in the enzyme-deficient embryo, yolk sac, and placenta); Mus musculus [Hu 2010]
- malfunction (inactivation of the enzyme results in a decrease in global [histone H3]-N6,N6,N6-trimethyl-L-lysine36 marks, an increase in mRNA expression change with age, and a shortened life span); Caenorhabditis elegans [Pu 2015]
- malfunction (loss-of function mutants show a dramatically reduced level of histone H3 lysine 36 dimethylation and have an early-flowering phenotype); Arabidopsis thaliana [Xu 2008]
- malfunction (mutations in enzyme SDG724 are responsible for the late-flowering phenotype of late-flowering long vegetative phase 1 plants); Oryza sativa Indica Group [Sun 2012]
- malfunction (reduction of histone H3 lysine 36 trimethylation is lethal in Drosophila larvae and leads to elevated levels of acetylation, specifically at lysine 16 of histone H4); Drosophila melanogaster [Bell 2007]
- physiological function (ASH1 regulates endogenous Hox gene expression positively and negatively and is required for myelomonocytic differentiation. ASH1 and MLL1 co-operate in Hox promoter activation); Homo sapiens [Tanaka 2011]
- physiological function (SDG724 promotes flowering in rice. The enzyme Is required in the MADS50-Ehd1-RFT1 flowering pathway under long-day conditions and promotes the MADS51-Ehd1-Hd3a flowering pathway under short-day conditions); Oryza sativa Indica Group [Sun 2012]
- physiological function (Whsc1-/- embryos exhibit defects in ossification in the occipital bone and sternum. Whsc1 knockdown in pre-osteoblast cells perturbs histone modification patterns in bone-related genes and leads to defects in bone differentiation. Whsc1 increases the association of p300 with Runx2, activating the bone-related genes osteopontin and collagen type Ia, and Whsc1 suppresses the overactivation of these genes via H3K36 trimethylation); Mus musculus [Lee 2014a]
- physiological function (enzyme-dependent histone H3 lysine 36 trimethylation is required for homologous recombination repair and genome stability. The enzyme plays a presynaptic role for in homologous recombination, where it facilitates the recruitment of C-terminal binding protein interacting protein and promotes DNA double-strand break resection, allowing replication protein A and RAD51 binding to DNA damage sites); Homo sapiens [Pfister 2014]
- physiological function (enzyme-mediated histone H3 lysine 36 trimethylation is implicated in the regulation of alternative splicing and DNA mismatch repair); Homo sapiens [Zhu 2017]
- physiological function (histone H3 trimethylation at lysine 36 by the enzyme guides m6A RNA modification co-transcriptionally); Homo sapiens [Huang 2019]
- physiological function (histone lysine methyltransferase SDG8 is involved in brassinosteroid-regulated gene expression. Transcription factor BES1 interacts with SDG8, directly or indirectly through IWS1, a transcription elongation factor involved in brassinosteroid-regulated gene expression. The knockout mutant sdg8 displays a reduced growth phenotype with compromised brassinosteroid responses. While brassinosteroids regulate about 5000 genes in wild-type plants, the hormone regulates fewer than 700 genes in SDG8 mutant. More than half of brassinosteroid-regulated genes are differentially affected in SDG8 mutant); Arabidopsis thaliana [Wang 2014]
- physiological function (the enzyme is essential for Drosophila melanogaster development); Drosophila melanogaster [Bell 2007]
- physiological function (the enzyme is involved in controlling flowering time in rice); Oryza sativa [Jin 2015]
- physiological function (the enzyme is required for embryonic vascular remodeling); Mus musculus [Hu 2010]
- physiological function (the enzyme is required for the appropriate transcription of Nkx2-5-dependent genes); Mus musculus [Nimura 2009]
- physiological function (the enzyme is required for viability and methylation of [histone H3]-L-lysine36 in Drosophila melanogaster); Drosophila melanogaster [Larschan 2007]
- physiological function (the enzyme plays an important role in stimulating [histone H3]-N6,N6,N6-trimethyl-L-lysine36 at a specifically generated DNA double-strand breaks site); Homo sapiens [Li 2017]
- physiological function (the enzyme plays roles as an activator of general transcription and inhibits cell viability by inducing caspase-3 activation overexpression); Danio rerio [Kim 2011]
- physiological function (the enzyme regulates gene expression through Runt-related transcription factor 2, a transcription factor central to bone development, and p300, a histone acetyltransferase, to promote bone differentiation. The enzyme fine-tunes the expression of bone-related genes by acting as a modulator in balancing histone H3 lysine 36 trimethylation and histone acetylation. The enzyme is involved in osteoblast differentiation but not proliferation); Mus musculus [Lee 2014b]
- physiological function (the enzyme regulates the viral life cycle through the recruitment of [histone H3]-N6,N6,N6-trimethyl-L-lysine36 readers to viral DNA and contributes to a productive viral replication); Human papillomavirus type 16, human papillomavirus 31 [Gautam 2018]
- physiological function (the interaction between Set2 and histone H4 mediates trans-histone regulation of histone H3 lysine 36 methylation, which is needed for the preventative maintenance and integrity of the genome); Saccharomyces cerevisiae [Du 2008]
- physiological function (the main requirement of ASHH2 is in the sporophyte for proper development or function of ovules and anthers, ASHH2 is required for normal embryo-sac development, anther differentiation, tapetum development and pollen maturation); Arabidopsis thaliana [Grini 2009]

Expression:
- up-regulated (enzyme levels are increased in human papillomavirus-positive foreskin keratinocytes); Human papillomavirus type 16, human papillomavirus 31 [Gautam 2018]

Localisation:
- nucleus; Arabidopsis thaliana, Saccharomyces cerevisiae, Mus musculus, Homo sapiens [Xu 2008, Lin 2010, Nimura 2009, Huang 2019, Ho 2016, Sein 2015]

Source tissue:
- C3H10T1/2 cell; Mus musculus [Lee 2014a]
- embryo; Mus musculus [Zhang 2013, Lee 2014b]
- heart; Mus musculus [Nimura 2009]
- HEK-293 cell; Homo sapiens [Eram 2014, Zhu 2017]
- HEK-293T cell; Homo sapiens [Li 2017]
- HeLa cell; Homo sapiens [Tanaka 2011, Li 2013, Pfister 2014, Huang 2019]
- hematopoietic stem cell; Homo sapiens [Tanaka 2011]
- Hep-G2 cell; Homo sapiens [Huang 2019]
- HMEC-1 cell; Homo sapiens [Hu 2010]
- K-562 cell; Homo sapiens [Tanaka 2011]
- kidney; Homo sapiens [Ho 2016]
- larva; Drosophila melanogaster [Larschan 2007]
- MC3T3-E1 cell; Mus musculus [Lee 2014a]
- MCF-7 cell; Homo sapiens [Xie 2008]
- NCI-H1299 cell; Homo sapiens [Xie 2008]
- renal cell carcinoma cell; Homo sapiens [Ho 2016]
- somatic cell; Caenorhabditis elegans [Pu 2015]
- U2-OS cell; Homo sapiens [Pfister 2014]

Post-translational modification:
- ubiquitination (the speckle-type POZ protein/cullin 3 complex polyubiquitinates and regulates the stability of the enzyme in vivo and in vitro); Homo sapiens [Zhu 2017]

Variants:
- H2113K (methyltransferase-deficient mutant); Homo sapiens [Tanaka 2011]
- R1625C (the mutation results in a complete loss of histone H3 lysine 36 trimethylation activity. The mutant shows unchanged thermal stability as compared with the wild type protein but diminished binding to the histone H3 tail); Homo sapiens [Hacker 2016]
- R195C (the mutation results in a complete loss of histone H3 lysine 36 trimethylation activity but does not affect dimethylated histone H3 lysine 36); Saccharomyces cerevisiae [Hacker 2016]
- R2510H (the mutation does not result in an observable defect in enzymatic function); Homo sapiens [Hacker 2016]

pH optimum:
- 8.5; Homo sapiens [Eram 2014]

Stability:
- yeast mutants defective in RNA polymerase C-terminal domain phosphorylation at serine 2 show a destabilization of enzyme protein levels and histone H3 lysine 36 methylation; Saccharomyces cerevisiae [Fuchs 2012]

Cloning:
- expressed in Escherichia coli BL-21 cells; Homo sapiens [Zhu 2017]
- expressed in Escherichia coli BL21(DE3) cells; Danio rerio, Homo sapiens [Kim 2011, Hacker 2016]
- expressed in Escherichia coli BL21(DE3)pRARE2-V2R cells; Homo sapiens [Eram 2014]
- expressed in Escherichia coli BL21(RIL) cells; Oryza sativa Indica Group [Sun 2012]
- GST-SET domain fusion proteins are expressed in Escherichia coli, SET2-C is expressed in baculovirus insect cells; Homo sapiens [Li 2009]

Enzyme: EC 2.1.1.359: [histone H3]-lysine36 N-trimethyltransferase.
Synonyms: ASH1, ASH1 HOMOLOG 2, ASHH2, CG1716, Ctr9, Dnmt3a, EC 2.1.1.358, EC 2.1.1.43, H3 K36 methyltransferase, H3K36 methyltransferase, H3K36 tri-methyltransferase, H3K36 trimethyltransferase, H3K36-specific methyltransferase, H3K36me3 methyltransferase, H3K36me3-specific histone methyltransferase, histone H3 lysine 36 methyltransferase, histone H3 lysine trimethyltransferase, histone H3 methyltransferase, histone H3K36 methyltransferase, histone lysine methyltransferase, histone lysine methyltransferases, histone methyltransferase, HMTase, HSPC069, huntingtin interacting protein B, HYPB, KMT3A, met-1, MMSET, NSD2, nuclear receptor SET domain 2, PR domain-containing protein 9, Prdm9, SDG724, SDG725, SDG8, SET domain containing 2, SET domain containing protein 2, SET domain group protein 724, SET2, SETD2, setd3, Whsc1, Wolf-Hirschhorn Syndrome candidate 1
BRENDA pathways: carnitine metabolism
KEGG pathways: Lysine degradation
Protein:
- Homo sapiens, Arabidopsis thaliana, Oryza sativa Indica Group, Mus musculus, Caenorhabditis elegans, Saccharomyces cerevisiae, Saccharomyces cerevisiae BY4741, Oryza sativa, human papillomavirus 31, Human papillomavirus type 16 [Xie 2008, Grini 2009, Sun 2012, Tanaka 2011, Lee 2014a, Pu 2015, Lin 2010, Jin 2015, Sein 2015, Gautam 2018]
- ASHH2 (Q2LAE1); Arabidopsis thaliana [Wang 2014, Xu 2008]
- NSD2 (O96028), SETD2 (Q9BYW2) (NSD2 (O96028): NSD2; SETD2 (Q9BYW2): SETD2); Homo sapiens [Li 2009]
- Nsd2 (Q8BVE8); Mus musculus [Nimura 2009, Lee 2014b]
- PRDM9 (Q9NQV7); Homo sapiens [Eram 2014]
- SET2 (P46995); Saccharomyces cerevisiae, Saccharomyces cerevisiae BY4741 [Du 2008, Fuchs 2012, Hacker 2016]
- Set2 (Q9VYD1); Drosophila melanogaster [Bell 2007, Larschan 2007]
- Setd2 (E9Q5F9); Mus musculus [Zhang 2013, Hu 2010]
- SETD2 (Q9BYW2); Homo sapiens [Eram 2015, Li 2013, Pfister 2014, Hacker 2016, Li 2017, Huang 2019, Zhu 2017, Ho 2016, Hu 2010]
- setd3 (Q7SXS7); Danio rerio [Kim 2011]

References:
[Xie 2008] Xie, P.; Tian, C.; An, L.; Nie, J.; Lu, K.; Xing, G.; Zhang, L.; He, F. Histone methyltransferase protein SETD2 interacts with p53 and selectively regulates its downstream genes (2008), Cell. Signal., 20, 1671-1678.
[Li 2009] Li, Y.; Trojer, P.; Xu, C.F.; Cheung, P.; Kuo, A.; Drury, W.J.; Qiao, Q.; Neubert, T.A.; Xu, R.M.; Gozani, O.; Reinberg, D. The target of the NSD family of histone lysine methyltransferases depends on the nature of the substrate (2009), J. Biol. Chem., 284, 34283-34295.
[Grini 2009] Grini, P.; Thorstensen, T.; Alm, V.; Vizcay-Barrena, G.; Windju, S.; Jorstad, T.; Wilson, Z.; Aalen, R. The ASH1 HOMOLOG 2 (ASHH2) histone H3 methyltransferase is required for ovule and anther development in Arabidopsis (2009), PLoS ONE, 4, e7817.
[Kim 2011] Kim, D.W.; Kim, K.B.; Kim, J.Y.; Seo, S.B. Characterization of a novel histone H3K36 methyltransferase setd3 in zebrafish (2011), Biosci. Biotechnol. Biochem., 75, 289-294.
[Sun 2012] Sun, C.; Fang, J.; Zhao, T.; Xu, B.; Zhang, F.; Liu, L.; Tang, J.; Zhang, G.; Deng, X.; Chen, F.; Qian, Q.; Cao, X.; Chu, C. The histone methyltransferase SDG724 mediates H3K36me2/3 deposition at MADS50 and RFT1 and promotes flowering in rice (2012), Plant Cell, 24, 3235-3247.
[Tanaka 2011] Tanaka, Y.; Kawahashi, K.; Katagiri, Z.; Nakayama, Y.; Mahajan, M.; Kioussis, D. Dual function of histone H3 lysine 36 methyltransferase ASH1 in regulation of Hox gene expression (2011), PLoS ONE, 6, e28171.
[Eram 2015] Eram, M.S.; Kuznetsova, E.; Li, F.; Lima-Fernandes, E.; Kennedy, S.; Chau, I.; Arrowsmith, C.H.; Schapira, M.; Vedadi, M. Kinetic characterization of human histone H3 lysine 36 methyltransferases, ASH1L and SETD2 (2015), Biochim. Biophys. Acta, 1850, 1842-1848.
[Wang 2014] Wang, X.; Chen, J.; Xie, Z.; Liu, S.; Nolan, T.; Ye, H.; Zhang, M.; Guo, H.; Schnable, P.S.; Li, Z.; Yin, Y. Histone lysine methyltransferase SDG8 is involved in brassinosteroid-regulated gene expression in Arabidopsis thaliana (2014), Mol. Plant, 7, 1303-1315.
[Lee 2014a] Lee, Y.F.; Nimura, K.; Lo, W.N.; Saga, K.; Kaneda, Y. Histone H3 lysine 36 methyltransferase Whsc1 promotes the association of Runx2 and p300 in the activation of bone-related genes (2014), PLoS ONE, 9, e106661.
[Li 2013] Li, F.; Mao, G.; Tong, D.; Huang, J.; Gu, L.; Yang, W.; Li, G.M. The histone mark H3K36me3 regulates human DNA mismatch repair through its interaction with MutSalpha (2013), Cell, 153, 590-600 .
[Pfister 2014] Pfister, S.X.; Ahrabi, S.; Zalmas, L.P.; Sarkar, S.; Aymard, F.; Bachrati, C.Z.; Helleday, T.; Legube, G.; La Thangue, N.B.; Porter, A.C.; Humphrey, T.C. SETD2-dependent histone H3K36 trimethylation is required for homologous recombination repair and genome stability (2014), Cell Rep., 7, 2006-2018 .
[Zhang 2013] Zhang, K.; Haversat, J.M.; Mager, J. CTR9/PAF1c regulates molecular lineage identity, histone H3K36 trimethylation and genomic imprinting during preimplantation development (2013), Dev. Biol., 383, 15-27 .
[Bell 2007] Bell, O.; Wirbelauer, C.; Hild, M.; Scharf, A.N.; Schwaiger, M.; MacAlpine, D.M.; Zilbermann, F.; van Leeuwen, F.; Bell, S.P.; Imhof, A.; Garza, D.; Peters, A.H.; Schuebeler, D. Localized H3K36 methylation states define histone H4K16 acetylation during transcriptional elongation in Drosophila (2007), EMBO J., 26, 4974-4984 .
[Du 2008] Du, H.N.; Fingerman, I.M.; Briggs, S.D. Histone H3 K36 methylation is mediated by a trans-histone methylation pathway involving an interaction between Set2 and histone H4 (2008), Genes Dev., 22, 2786-2798 .
[Pu 2015] Pu, M.; Ni, Z.; Wang, M.; Wang, X.; Wood, J.G.; Helfand, S.L.; Yu, H.; Lee, S.S. Trimethylation of Lys36 on H3 restricts gene expression change during aging and impacts life span (2015), Genes Dev., 29, 718-731 .
[Fuchs 2012] Fuchs, S.M.; Kizer, K.O.; Braberg, H.; Krogan, N.J.; Strahl, B.D. RNA polymerase II carboxyl-terminal domain phosphorylation regulates protein stability of the Set2 methyltransferase and histone H3 di- and trimethylation at lysine 36 (2012), J. Biol. Chem., 287, 3249-3256 .
[Eram 2014] Eram, M.S.; Bustos, S.P.; Lima-Fernandes, E.; Siarheyeva, A.; Senisterra, G.; Hajian, T.; Chau, I.; Duan, S.; Wu, H.; Dombrovski, L.; Schapira, M.; Arrowsmith, C.H.; Vedadi, M. Trimethylation of histone H3 lysine 36 by human methyltransferase PRDM9 protein (2014), J. Biol. Chem., 289, 12177-12188 .
[Hacker 2016] Hacker, K.E.; Fahey, C.C.; Shinsky, S.A.; Chiang, Y.J.; DiFiore, J.V.; Jha, D.K.; Vo, A.H.; Shavit, J.A.; Davis, I.J.; Strahl, B.D.; Rathmell, W.K. Structure/function analysis of recurrent mutations in SETD2 protein reveals a critical and conserved role for a SET domain residue in maintaining protein stability and histone H3 Lys-36 trimethylation (2016), J. Biol. Chem., 291, 21283-21295 .
[Li 2017] Li, L.; Wang, Y. Cross-talk between the H3K36me3 and H4K16ac histone epigenetic marks in DNA double-strand break repair (2017), J. Biol. Chem., 292, 11951-11959 .
[Larschan 2007] Larschan, E.; Alekseyenko, A.A.; Gortchakov, A.A.; Peng, S.; Li, B.; Yang, P.; Workman, J.L.; Park, P.J.; Kuroda, M.I. MSL complex is attracted to genes marked by H3K36 trimethylation using a sequence-independent mechanism (2007), Mol. Cell, 28, 121-133 .
[Xu 2008] Xu, L.; Zhao, Z.; Dong, A.; Soubigou-Taconnat, L.; Renou, J.P.; Steinmetz, A.; Shen, W.H. Di- and tri- but not monomethylation on histone H3 lysine 36 marks active transcription of genes involved in flowering time regulation and other processes in Arabidopsis thaliana (2008), Mol. Cell. Biol., 28, 1348-1360 .
[Lin 2010] Lin, L.J.; Minard, L.V.; Johnston, G.C.; Singer, R.A.; Schultz, M.C. Asf1 can promote trimethylation of H3 K36 by Set2 (2010), Mol. Cell. Biol., 30, 1116-1129 .
[Nimura 2009] Nimura, K.; Ura, K.; Shiratori, H.; Ikawa, M.; Okabe, M.; Schwartz, R.J.; Kaneda, Y. A histone H3 lysine 36 trimethyltransferase links Nkx2-5 to Wolf-Hirschhorn syndrome (2009), Nature, 460, 287-291 .
[Huang 2019] Huang, H.; Weng, H.; Zhou, K.; Wu, T.; Zhao, B.S.; Sun, M.; Chen, Z.; Deng, X.; Xiao, G.; Auer, F.; Klemm, L.; Wu, H.; Zuo, Z.; Qin, X.; Dong, Y.; Zhou, Y.; Qin, H.; Tao, S.; Du, J.; Liu, J.; Lu, Z.; Yin, H.; Mesquita, A.; Yuan, C.L.; Hu, Y.C.; Sun, W.; Su, R.; Dong, L.; Shen, C.; Li, C.; Qing, Y.; Jiang, X.; Wu, X.; Sun, M. Histone H3 trimethylation at lysine 36 guides m6A RNA modification co-transcriptionally (2019), Nature, 567, 414-419 .
[Zhu 2017] Zhu, K.; Lei, P.J.; Ju, L.G.; Wang, X.; Huang, K.; Yang, B.; Shao, C.; Zhu, Y.; Wei, G.; Fu, X.D.; Li, L.; Wu, M. SPOP-containing complex regulates SETD2 stability and H3K36me3-coupled alternative splicing (2017), Nucleic Acids Res., 45, 92-105 .
[Ho 2016] Ho, T.H.; Park, I.Y.; Zhao, H.; Tong, P.; Champion, M.D.; Yan, H.; Monzon, F.A.; Hoang, A.; Tamboli, P.; Parker, A.S.; Joseph, R.W.; Qiao, W.; Dykema, K.; Tannir, N.M.; Castle, E.P.; Nunez-Nateras, R.; Teh, B.T.; Wang, J.; Walker, C.L.; Hung, M.C.; Jonasch, E. High-resolution profiling of histone h3 lysine 36 trimethylation in metastatic renal cell carcinoma (2016), Oncogene, 35, 1565-1574 .
[Jin 2015] Jin, J.; Shi, J.; Liu, B.; Liu, Y.; Huang, Y.; Yu, Y.; Dong, A. MORF-RELATED GENE702, a reader protein of trimethylated histone H3 lysine 4 and histone H3 lysine 36, is involved in brassinosteroid-regulated growth and flowering time control in rice (2015), Plant Physiol., 168, 1275-1285 .
[Sein 2015] Sein, H.; Värv, S.; Kristjuhan, A. Distribution and maintenance of histone H3 lysine 36 trimethylation in transcribed locus lysine 36 trimethylation in transcribed locus (2015), PLoS ONE, 10, e0120200 .
[Lee 2014b] Lee, Y.F.; Nimura, K.; Lo, W.N.; Saga, K.; Kaneda, Y. Histone H3 lysine 36 methyltransferase Whsc1 promotes the association of Runx2 and p300 in the activation of bone-related genes (2014), PLoS ONE, 9, e106661 .
[Gautam 2018] Gautam, D.; Johnson, B.A.; Mac, M.; Moody, C.A. SETD2-dependent H3K36me3 plays a critical role in epigenetic regulation of the HPV31 life cycle (2018), PLoS Pathog., 14, e1007367 .
[Hu 2010] Hu, M.; Sun, X.J.; Zhang, Y.L.; Kuang, Y.; Hu, C.Q.; Wu, W.L.; Shen, S.H.; Du, T.T.; Li, H.; He, F.; Xiao, H.S.; Wang, Z.G.; Liu, T.X.; Lu, H.; Huang, Q.H.; Chen, S.J.; Chen, Z. Histone H3 lysine 36 methyltransferase Hypb/Setd2 is required for embryonic vascular remodeling (2010), Proc. Natl. Acad. Sci. USA, 107, 2956-2961 .